Compound: dTDP-3,4-dioxo-2,6-dideoxy-D-glucose
KEGG compound C06620
Also called: dTDP-3,4-didehydro-2,6-dideoxy-alpha-D-glucose; dTDP-3,4-diketo-2,6-dideoxy-D-glucose; dTDP-3,4-diketo-2,6-dideoxyglucose

## Properties
  Formula: C16H22N2O14P2
  Exact mass: 528.0546
  Mol weight: 528.30

## Reactions
  dTDP-4-oxo-6-deoxy-D-glucose <=> dTDP-3,4-dioxo-2,6-dideoxy-D-glucose + H2O (R05518, EC 4.2.1.159)
  dTDP-3,4-dioxo-2,6-dideoxy-D-glucose + NADPH + H+ <=> dTDP-4-oxo-2,6-dideoxy-D-glucose + NADP+ (R05526, EC 1.1.1.384)
  dTDP-3,4-dioxo-2,6-dideoxy-D-glucose <=> Maltol + dTDP (R06443)
  dTDP-3,4-dioxo-2,6-dideoxy-D-glucose + L-Glutamate <=> dTDP-3-amino-2,3,6-trideoxy-4-keto-D-glucose + 2-Oxoglutarate (R06631, EC 2.6.1.-)
  dTDP-3,4-dioxo-2,6-dideoxy-D-glucose <=> dTDP-3-oxo-2,6-dideoxy-D-glucose (R08927)
  dTDP-2,6-dideoxy-D-glycero-hex-2-enos-4-ulose <=> dTDP-3,4-dioxo-2,6-dideoxy-D-glucose (R11034, EC 4.2.1.159)
  dTDP-3,4-dioxo-2,6-dideoxy-D-glucose + NADPH + H+ <=> dTDP-4-oxo-2,6-dideoxy-D-allose + NADP+ (R11051, EC 1.1.1.-)

## Pathways
  Polyketide sugar unit biosynthesis (map00523)
  Biosynthesis of vancomycin group antibiotics (map01055)
  Metabolic pathways (map01100)
  Biosynthesis of secondary metabolites (map01110)
  Biosynthesis of nucleotide sugars (map01250)

## Modules
  dTDP-L-mycarose biosynthesis (M00798)
  dTDP-L-oleandrose biosynthesis (M00799)
  dTDP-L-megosamine biosynthesis (M00800)
  dTDP-L-olivose biosynthesis (M00801)
  dTDP-D-forosamine biosynthesis (M00802)
  dTDP-D-angolosamine biosynthesis (M00803)

## Cross-references
  PubChem: 8846
  ChEBI: 28511
  NIKKAJI: J2.762.492H
